MNXR200819: reaction in the MetaNetX namespace

Reaction: S-adenosyl-L-homocysteine (MNXM1102167) + 2,4-dihydroxy-3-methyl-6-(2-oxopropyl)benzaldehyde (MNXM1119273) + 4 CO2 (MNXM13) + A (MNXM35) + 5 CoA (MNXM727276) + H2O (WATER) = acetyl-CoA (MNXM1104266) + AH2 (MNXM1105763) + 4 malonyl-CoA (MNXM1106093) + S-adenosyl-L-methionine (MNXM1363767)
Not balanced or not checked.

The same reaction in each source database:
- Rhea 64508: 4 malonyl-CoA + acetyl-CoA + AH2 + S-adenosyl-L-methionine + 3 H(+) = 2,4-dihydroxy-3-methyl-6-(2-oxopropyl)benzaldehyde + A + S-adenosyl-L-homocysteine + 4 CO2 + 5 CoA + H2O
